Polypeptide chain elongation in Cellvibrio japonicus (strain Ueda107) (Pseudomonas fluorescens subsp. cellulosa)

Class: Protein biosynthesis

Member: Elongation factor P, gene efp (CJA_2149), UniProt B3PIK9
  Location: Cytoplasm
  Function: Involved in peptide bond synthesis. Stimulates efficient translation and peptide-bond synthesis on native or reconstituted 70S ribosomes in vitro. Probably functions indirectly by altering the affinity of the ribosome for aminoacyl-tRNA, thus increasing their reactivity as acceptors for peptidyl transferase.
  Evidence for the pathway: by sequence model
